leinamycin biosynthesis intermediate 4 (cpd48804) in ModelSEED biochemistry

formula C39H59N6O14PR2S4, charge 0; SMILES *[NH2+][C@@H](COP(=O)([O-])OCC(C)(C)[C@@H](O)C(=O)NCCC(=O)NCCSC(=O)CC(CC/C(C)=C/CC(=O)/C=C/C=C\c1csc([C@H](C)[NH3+])n1)(SSC[C@H]([NH3+])C(=O)[O-])[C@@H](C)C(=O)[O-])C(*)=O

MetaCyc LNM-biosynthesis-intermediate-4

Formed in:
- Thiocysteine + leinamycin biosynthesis intermediate 3 <=> leinamycin biosynthesis intermediate 4 (rxn58095)
Consumed in:
- H2O + leinamycin biosynthesis intermediate 4 <=> NH3 + Pyruvate + leinamycin biosynthesis intermediate 5 (rxn57479)